Curated chemical-gene interactions, Comparative Toxicogenomics Database
Organism: Rattus norvegicus

The compound results in decreased expression of protein:
- Sod1 (PMID 37169321)

Effects on cell and tissue processes:
- the compound results in increased positive regulation of DNA methylation, in Blood (PMID 37169321)
- the compound results in increased positive regulation of glutathione biosynthetic process, in Blood, Serum (PMID 37169321)
- the compound results in increased positive regulation of lipid catabolic process, in Blood, Serum (PMID 37169321)

Compound: Polyethylenes (MeSH D011095)
